Pathway figure: The protective mechanism of MLB against hepatic I/R
Paper: The Protective Effect of Magnesium Lithospermate B on Hepatic Ischemia/Reperfusion via Inhibiting the Jak2/Stat3 Signaling Pathway. Ning Zhang, et al. Front Pharmacol. 2019;10:620. PMC6558428, F9
Automatic matches of the figure's words to Mus musculus gene names (unchecked): Jak2, Stat3, Sta

Caption: The protective mechanism of MLB against hepatic I/R. The Jak2/Stat3 signaling pathway was activated when excessive proinflammation mediators were secreted, and then the inflammatory cytokines were further expressed. MLB could inhibit the activation of the Jak2/Stat3 signaling pathway and decrease the pro-inflammatory cytokines to reduce the hepatic I/R injury.
